an N-arachidonoyl-phosphatidylethanolamine (cpd43613) in ModelSEED biochemistry

formula C27H41NO9PR2, charge -1; SMILES *C(=O)OC[C@H](COP(=O)([O-])OCCNC(=O)CCC/C=C\C/C=C\C/C=C\C/C=C\CCCCC)OC(*)=O

MetaCyc N-arachidonoyl-PE

Formed in:
- L-1-PHOSPHATIDYL-ETHANOLAMINE + a 1-arachidonoyl-2-acyl-sn-glycero-3-phosphocholine <=> H+ + 2-Acylglycero-Phosphocholines + an N-arachidonoyl-phosphatidylethanolamine (rxn60018)
Consumed in:
- H2O + an N-arachidonoyl-phosphatidylethanolamine <=> Fatty-Acids + an N-arachidonoyl-2-lysophosphatidylethanolamine (rxn58427)
- H2O + an N-arachidonoyl-phosphatidylethanolamine <=> H+ + Anandamide + L-PHOSPHATIDATE (rxn58896)
- H2O + an N-arachidonoyl-phosphatidylethanolamine <=> Fatty-Acids + an N-arachidonoyl-1-lysophosphatidylethanolamine (rxn59844)